Curated chemical-gene interactions, Comparative Toxicogenomics Database
Organism: Rattus norvegicus

The compound affects the localization of protein:
- Mapt (PMID 17634376)

Interactions in context:
- [the compound results in decreased abundance of Adenosine Triphosphate] which affects the localization of MAPT protein (PMID 17634376)
- Paclitaxel inhibits the reaction [the compound affects the localization of MAPT protein] (PMID 17634376)

Effects on cell and tissue processes:
- the compound results in decreased ATP biosynthetic process, in Brain, Neurons, Cells, Cultured (PMID 17634376)
- the compound results in decreased ATP biosynthetic process, in Mesencephalon, Dopaminergic Neurons (PMID 14521988)
- [the compound results in decreased ATP biosynthetic process] which results in increased positive regulation of neuron death, in Mesencephalon, Dopaminergic Neurons (PMID 14521988)
- [the compound results in decreased abundance of Adenosine Triphosphate] which results in increased mitochondrion transport along microtubule, in Brain, Neurons, Cells, Cultured, Mitochondria (PMID 17634376)
- the compound results in increased mitochondrion transport along microtubule, in Brain, Neurons, Cells, Cultured, Mitochondria (PMID 17634376)
- Paclitaxel inhibits the reaction [the compound results in increased mitochondrion transport along microtubule], in Brain, Neurons, Cells, Cultured, Mitochondria (PMID 17634376)
- [the compound results in decreased abundance of Adenosine Triphosphate] which results in increased positive regulation of neuron death, in Mesencephalon, Dopaminergic Neurons (PMID 14521988)
- the compound results in increased positive regulation of neuron death, in Brain, Neurons, Cells, Cultured (PMID 17634376)
- the compound results in increased positive regulation of neuron death, in Substantia Nigra, Neurons (PMID 14675150)
- the compound results in increased positive regulation of neuron death, in Corpus Striatum, Neurons (PMID 14675150)
- the compound results in increased positive regulation of neuron death, in Mesencephalon, Dopaminergic Neurons (PMID 14521988)

Compound: annonacin (MeSH C053442)
